Reaction: 1,2-Diacyl-sn-glycerol(18:2(9Z,12Z)/16:0) + Phosphatidylcholine(18:2(9Z,12Z)/16:1(9Z)) = 1-18:2(9Z,12Z)-2-lysophosphatidylcholine + Triacylglycerol (18:2(9Z,12Z)/16:0/16:1(9Z))
Not balanced or not checked.
Compounds:
- 1,2-Diacyl-sn-glycerol(18:2(9Z,12Z)/16:0) (MNXM1091552; biggM:12dgr182n6160)
- Phosphatidylcholine(18:2(9Z,12Z)/16:1(9Z)) (MNXM1093780; biggM:pc182n61619Z)
- 1-18:2(9Z,12Z)-2-lysophosphatidylcholine (MNXM1091653; biggM:1agpc182)
- Triacylglycerol (18:2(9Z,12Z)/16:0/16:1(9Z)) (MNXM1094222; biggM:tag182n61601619Z)

The same reaction in each source database:
- BiGG: 1-18:2(9Z,12Z)-2-lysophosphatidylcholine + Triacylglycerol (18:2(9Z,12Z)/16:0/16:1(9Z)) = Phosphatidylcholine(18:2(9Z,12Z)/16:1(9Z)) + 1,2-Diacyl-sn-glycerol(18:2(9Z,12Z)/16:0)

Names: Phospholipid: diacylglycerol acyltransferase (18:2(9Z,12Z)/16:0/16:1(9Z))

Source identifiers: BiGG PLDAGAT_LNA_PALM_HDE_PC_8_c
MetaNetX MNXR161571
